Signaling lymphocytic activation molecule (gene SLAMF1, UniProt Q13291, HMDBP13732); also called CDw150, IPO-3, SLAM family member 1

Organism: Homo sapiens
Specific function: Self-ligand receptor of the signaling lymphocytic activation molecule (SLAM) family. SLAM receptors triggered by homo- or heterotypic cell-cell interactions are modulating the activation and differentiation of a wide variety of immune cells and thus are involved in the regulation and interconnection of both innate and adaptive immune response. Activities are controlled by presence or absence of small cytoplasmic adapter proteins, SH2D1A/SAP and/or SH2D1B/EAT-2. SLAMF1-induced signal-transduction events in T-lymphocytes are different from those in B-cells. Two modes of SLAMF1 signaling seem to exist: one depending on SH2D1A (and perhaps SH2D1B) and another in which protein-tyrosine phosphatase 2C (PTPN11)-dependent signal transduction operates. Initially it has been proposed that association with SH2D1A prevents binding to inhibitory effectors including INPP5D/SHIP1 and PTPN11/SHP-2 (PubMed:11806999). However, signaling is also regulated by SH2D1A which can simultaneously interact with and recruit FYN which subsequently phosphorylates and activates SLAMF1 (PubMed:12458214). Mediates IL-2-independent proliferation of activated T-cells during immune responses and induces IFN-gamma production (By similarity). Downstreaming signaling involves INPP5D, DOK1 and DOK2 leading to inhibited IFN-gamma production in T-cells, and PRKCQ, BCL10 and NFKB1 leading to increased T-cell activation and Th2 cytokine production (By similarity). Promotes T-cell receptor-induced IL-4 secretion by CD4(+) cells (By similarity). Inhibits antigen receptor-mediated production of IFN-gamma, but not IL-2, in CD4(-)/CD8(-) T-cells (By similarity). Required for IL-4 production by germinal centers T follicular helper (T(Fh))cells (By similarity). May inhibit CD40-induced signal transduction in monocyte-derived dendritic cells (PubMed:16317102). May play a role in allergic responses and may regulate allergen-induced Th2 cytokine and Th1 cytokine secretion (By similarity). In conjunction with SLAMF6 controls the transition between positive selection and the subsequent expansion and differentiation of the thymocytic natural killer T (NKT) cell lineage. Involved in the peripheral differentiation of indifferent natural killer T (iNKT) cells toward a regulatory NKT2 type (By similarity). In macrophages involved in down-regulation of IL-12, TNF-alpha and nitric oxide in response to lipopolysaccharide (LPS) (By similarity). In B-cells activates the ERK signaling pathway independently of SH2D1A but implicating both, SYK and INPP5D, and activates Akt signaling dependent on SYK and SH2D1A (By similarity). In B-cells also activates p38 MAPK and JNK1 and JNK2 (PubMed:20231852). In conjunction with CD84/SLAMF5 and SLAMF6 may be a negative regulator of the humoral immune response (By similarity). Involved in innate immune response against Gram-negative bacteria in macrophages; probably recognizes OmpC and/or OmpF on the bacterial surface, regulates phagosome maturation and recruitment of the PI3K complex II (PI3KC3-C2) leading to accumulation of PdtIns(3)P and NOX2 activity in the phagosomes (PubMed:20818396).(Microbial infection) Acts as a receptor for Measles virus; also including isoform 4.
Domains: SLAM (PF06214)

Associated metabolites:
Lipopolysaccharide

Pathways:
Measles (map05162)

Gene Ontology:
Biological process: negative regulation of CD40 signaling pathway; myeloid dendritic cell activation involved in immune response; lymphocyte activation; adaptive immune response; phagocytosis; negative regulation of interleukin-12 production; negative regulation of tumor necrosis factor production; negative regulation of interleukin-6 production; positive regulation of JNK cascade; positive regulation of ERK1 and ERK2 cascade; cell adhesion; positive regulation of cell proliferation; innate immune response
Cellular component: integral to membrane; extracellular vesicular exosome; plasma membrane; cell surface
Molecular function: SH2 domain binding; identical protein binding; viral receptor activity; antigen binding; transmembrane signaling receptor activity

References:
PMID 15489334, PMID 16710414, PMID 16959974, PMID 12545174, PMID 10229804, PMID 7617038, PMID 25710480, PMID 12629654, PMID 9091591, PMID 9774102, PMID 10972291, PMID 11806999, PMID 12458214, PMID 16317102, PMID 20231852, PMID 20818396, PMID 11689425, PMID 11823424